# The Hydrophobic/Hydrophilc Nanopore (HH-NP) Family (TC 1.D.188)

Transporter Classification Database family. Class 1: Channels/Pores; subclass 1.D: Non-Ribosomally Synthesized Channels.

The Hydrophobic/Hydrophilc Nanopore (HH-NP) Family Nanopores lined with hydrophobic groups function as switches for water and all dissolved species, such that transport is allowed only when applying a sufficiently high transmembrane pressure difference or voltage. Polster et al. 2022 showed a hydrophobic nanopore system whose wetting and ability to transport water and ions is rectified and can be controlled with salt concentration. The nanopore contains a junction between a hydrophobic zone and a positively charged hydrophilic zone. The nanopore is closed for transport at low salt concentrations and exhibits finite current only when the concentration reaches a threshold value that is dependent on the pore opening diameter, voltage polarity and magnitude, and type of electrolyte. A 12 nm nanopore was closed for all KCl solutions but conducted current in KI at concentrations above 100 mM for negative voltages and opened for both voltage polarities at 500 mM KI. Nanopores with a hydrophobic/hydrophilic junction can thus function as diodes, such that one can identify a range of salt concentrations where the pores transport water and ions for only one voltage polarity (Polster et al. 2022).